Relations of Homo sapiens GALNT15 in Comparative Toxicogenomics Database, through Pathway Commons
Pathway Commons computed the links between genes from records about chemicals. Many just mean that two genes share a chemical or a treatment in the cited papers.

GALNT15 has its expression controlled by INS [PMID 28628672]; TGFB1 [PMID 30165855].
GALNT15 is affected by 17beta-estradiol [PMID 30165855]; 3-isobutyl-1-methyl-7H-xanthine [PMID 28628672]; 4,4'-sulfonyldiphenol [PMID 31601247]; Arsenic [PMID 25304211]; CGP 52608 [PMID 28238834]; N-methyl-4-phenylpyridinium [PMID 32870474]; Resveratrol [PMID 23557933]; aflatoxin B1 [PMID 27153756]; benzo[a]pyrene [PMID 27901495]; bisphenol A [PMID 22576693, 27685785, 30816183, 31601247, 32528016]; daidzein [PMID 27424125]; daidzein 7-O-beta-D-glucoside [PMID 27424125]; dexamethasone [PMID 28628672]; dioxygen [PMID 26516004]; entinostat [PMID 32870474]; formaldehyde [PMID 27905399]; genistein [PMID 27424125]; genistein 7-O-beta-D-glucoside [PMID 27424125]; glycitein [PMID 27424125]; glycitin [PMID 27424125]; indometacin [PMID 28628672]; lead(0) [PMID 28903495]; medroxyprogesterone acetate [PMID 20843944]; paracetamol [PMID 29067470]; rotenone [PMID 29955902, 32870474].
GALNT15 is in a complex with RORA.